UDP-2-acetamido-2,6-dideoxy-beta-L-lyxo-4-hexulose (cpd33979) in ModelSEED biochemistry

formula C17H23N3O16P2, charge -2, mass 587.327; SMILES CC(=O)N[C@H]1[C@@H](OP(=O)([O-])OP(=O)([O-])OC[C@H]2O[C@@H](n3ccc(=O)[nH]c3=O)[C@H](O)[C@@H]2O)O[C@@H](C)C(=O)[C@H]1O; InChIKey XBILTLYIKDPORV-BFGNOKPYSA-L

Synonyms: UDP-2-acetamido-2,6-dideoxy-beta-L-lyxo-hex-4-ulose; uridine 5'-[3-(2-acetamido-2,6-dideoxy-beta-L-lyxo-hex-4-ulosyl) diphosphate]

MetaCyc CPD-15642; ChEBI 62377

Formed in:
- NAD-P-OR-NOP + UDP-2-acetamido-2,6-dideoxy-beta-L-talose <=> H+ + NADH-P-OR-NOP + UDP-2-acetamido-2,6-dideoxy-beta-L-lyxo-4-hexulose (rxn44590)
- NAD-P-OR-NOP + UDP-N-acetyl-beta-L-rhamnosamine <=> H+ + NADH-P-OR-NOP + UDP-2-acetamido-2,6-dideoxy-beta-L-lyxo-4-hexulose (rxn45736)
- UDP-2-acetamido-2,6-dideoxy-beta-L-arabino-hexos-4-ulose <=> UDP-2-acetamido-2,6-dideoxy-beta-L-lyxo-4-hexulose (rxn47492)